Pathway: UMP biosynthesis via de novo pathway
Organism: Serratia proteamaculans (strain 568)

Class: Pyrimidine metabolism

Sub-pathway: (S)-dihydroorotate from bicarbonate
Step 2 of 3: Aspartate carbamoyltransferase catalytic subunit, gene pyrB (Spro_0545), UniProt A8G961, EC 2.1.3.2
  carbamoyl phosphate + L-aspartate = N-carbamoyl-L-aspartate + phosphate + H(+) [RHEA:20013]
  Function: Catalyzes the condensation of carbamoyl phosphate and aspartate to form carbamoyl aspartate and inorganic phosphate, the committed step in the de novo pyrimidine nucleotide biosynthesis pathway.
  Evidence for the pathway: by sequence model
Step 3 of 3: Dihydroorotase, gene pyrC (Spro_1896), UniProt A8GD09, EC 3.5.2.3
  (S)-dihydroorotate + H2O = N-carbamoyl-L-aspartate + H(+) [RHEA:24296]
  Cofactors: Zn(2+)
  Evidence for the pathway: by sequence model

Sub-pathway: orotate from (S)-dihydroorotate (quinone route)
Step 1 of 1: Dihydroorotate dehydrogenase (quinone), gene pyrD (Spro_1740), UniProt A8GCK4, EC 1.3.5.2
  (S)-dihydroorotate + a quinone = orotate + a quinol [RHEA:30187]
  Cofactors: FMN
  Location: Cell membrane; Peripheral membrane protein
  Function: Catalyzes the conversion of dihydroorotate to orotate with quinone as electron acceptor.
  Evidence for the pathway: by sequence model

Sub-pathway: UMP from orotate
Step 1 of 2: Orotate phosphoribosyltransferase, gene pyrE (Spro_4846), UniProt A8GLE9, EC 2.4.2.10
  orotidine 5'-phosphate + diphosphate = orotate + 5-phospho-alpha-D-ribose 1-diphosphate [RHEA:10380]
  Cofactors: Mg(2+)
  Function: Catalyzes the transfer of a ribosyl phosphate group from 5-phosphoribose 1-diphosphate to orotate, leading to the formation of orotidine monophosphate (OMP).
  Evidence for the pathway: by sequence model
